Events in order:
1. Molecular initiating event: Neuropathy target esterase, inhibited [molecular level]
2. Key event: Lysolecithin, increased [cellular level]
3. Key event: Increase, Inflammation [cellular level]
4. Key event: Oligodendrocyte death, increased [cellular level]
5. Key event: Demyelination, increased [cellular level]
6. Adverse outcome: Delayed neuropathy, increased [individual level]

Causal links:
- Neuropathy target esterase, inhibited -> Lysolecithin, increased (adjacent, evidence high)
- Lysolecithin, increased -> Increase, Inflammation (adjacent, evidence high)
- Increase, Inflammation -> Oligodendrocyte death, increased (adjacent, evidence high)
- Oligodendrocyte death, increased -> Demyelination, increased (adjacent, evidence low)
- Demyelination, increased -> Delayed neuropathy, increased (adjacent, evidence high)
- Increase, Inflammation -> Demyelination, increased (non-adjacent, evidence moderate)

Prototypical stressors: Organophosphates (CAS 56-38-2, 96-64-0)

Taxa (evidence): Homo sapiens, Mus musculus
Sex: Unspecific

Name: Inhibition of neuropathy target esterase leading to delayed neuropathy via increased inflammation
Adverse outcome pathway 544, AOP-Wiki. Short name: Inhibition of NTE leading to delayed neuropathy via increased inflammation

Abstract:
Organophosphate pesticides remain a major concern for their neurotoxicity with many chemicals being restricted in their use worldwide. This AOP provides a valuable tool to help understand a possible mechanism contributing to delayed neuropathy which could aid in improving disease outcomes in those afflicted with OPIDN. Despite the support in essentiality, biological plausibility, and empirical evidence that is available, additional research could be made on establishing dose-response relationships between elevated LPC and cell membrane integration and improvement of the KER description between oligodendrocyte death and demyelination. These data would help characterize the relevancy of these molecular events to prevent full neuropathy progression and increase confidence in the relationships proposed throughout the AOP, establishing a series of KEs that could be used in subsequent AOP developments relating to neurotoxicity.
There are notable differences in the construction of this AOP compared to some of the major conclusions of mechanisms in the literature. Whereas many articles cite axonal degeneration as a primary pathway warranting investigation, this AOP focuses instead on the demyelinating lesions and how they contribute to disease progression (Faria, et al., 2018; Richardson, et al., 2020). Development of a parallel AOP investigating the molecular connections between NTE inhibition and the frequently described axonopathy merits further investigation and development of this AOP would help strengthen the overall understanding of disease progression in OPIDN. In general, the AOP described herein can, and should be, considered in the context of previously described AOP networks for organophosphate esters as a way to strengthen the neurotoxicity endpoint and begin to establish clear KEs, which is a major feature the current networks are lacking.

Background:
OPIDN is a somewhat rare but serious disease with over 70,000 reported cases in the past century, although this is thought to be underestimated as there is a disproportionately high use of organophosphate pesticides in developing countries but over half of these reported cases came from the United States alone (Merwin, Obis, Nunez, & Re, 2017). When OPIDN does occur, delayed neuropathy can present in various degrees of severity with not only incredibly painful physical symptoms but also emotional distress as cramping and muscle pains progress to weakness and, in severe cases, paralysis. While some people make a full recovery from OPIDN, the residual sensory and autonomic dysfunction can last for years, and in some cases never recovers at all (Eaton, et al., 2008; Jokanović, Kosanović, Brkić, & Vukomanović, 2011). Ultimate prognosis is believed to be more dependent on CNS effects, with some cases even showing a worsening of symptoms over time rather than improvement (Jokanović, Kosanović, Brkić, & Vukomanović, 2011). Despite the severity of symptoms, there remains no specific treatment available for OPIDN patients (Faria, et al., 2018). Accordingly, there would be great benefit to understanding the molecular pathway of this disease as a possibility to develop preventative strategies or therapies that can mitigate symptoms and improve health outcomes.
Developments of AOP networks surrounding organophosphate esters have been previously proposed. In the last few years, a number of papers have been published attempting to devise extensive AOP networks on organophosphate compounds that include a variety of MIEs and AOs (Yan, et al., 2021; Wang, Li, Teng, Ji, & Wu, 2022; He, et al., 2024). However, these networks often have little to no focus on neurotoxicity and tend to focus more on differences between specific organophosphates leading to alternative AOs with underdeveloped or incomplete mechanisms linking initiating events and the various toxic endpoints. In most cases, there is a lack of a comprehensive KE pathway, no development of KERs, and no mention of NTE inhibition or the subsequent KEs outlined in the pathway that is proposed here. Aside from these above mentioned AOP networks, it has been noted previously that NTE inhibition is a widely accepted starting point for development of an AOP on OPIDN and that disruption of LPC homeostasis is likely involved (Faria, et al., 2018). While the creation of this AOP came from independent conclusions on the likely MIE and KEs, the conclusions expressed by Faria, et al. (2018) indicate that there is external support for the initial steps of this AOP.

Development strategy:
Literature reviews were conducted by searching through databases including PubMed and Google Scholar. Search terms included “organophosphates”, “OPIDN”, “OPIDP”, and “delayed neuropathy” used in combination with a variety of phrases such as “enzyme inhibition”, “demyelination”, “demyelinating lesions”, “weakness”, and “endogenous substrate.” After establishment of the general outline for the AOP, search terms broadened to commonly include the words “neuropathy target esterase”, “irreversible aging”, “lysolecithin”, “lysophosphatidylcholine”, “inflammation”, “chemokines”, “surfactant”, “membrane disruption”, “oligodendrocyte susceptibility”, and “oligodendrocyte death.” Exclusion criteria included publications that focused on nervous tissue damage that did not involve changes to oligodendrocytes or myelin considering that this pathway focused on a single mechanism of a larger overall AOP network, and the goal was to specifically focus on progression of demyelination causing delayed neuropathy. Additional resources were also identified in the references of publications explored during database searches and were used to further develop KEs.

Overall assessment:
Inhibition of esterase enzymes is widely understood to lead to neurotoxic outcomes. This is the case outlined in the above AOP linking NTE inhibition to delayed peripheral neuropathy, particularly in the context of organophosphate pesticide exposures causing OPIDN. The essentiality of each KE, biological plausibility of KER’s, and the available empirical evidence can each be considered to better assess the strength in this AOP (Tables 1 and 2). Ratings of each of these features were in accordance with previously established definitions used in other AOP developments (Lowe, et al., 2017). Briefly, essentiality was considered high with direct evidence, moderate with indirect evidence, and low with no or contradictory evidence of the KE. Biological plausibility and empirical support were considered high with extensive understanding of a KER or multiple studies showing changes, while moderate and low ratings relied on associations with analogous events with gaps or inconsistencies present.
The essentiality of the key events appears to be moderate to high throughout this pathway. The MIE and KE3 have notably strong essentiality as incomplete NTE activation or survival of oligodendrocytes and the myelin sheath clearly and consistently demonstrate a lack of delayed neuropathy development through this mechanism. While certain events such as KE1 are difficult to alter in a system replicable to the changes caused by the MIE, and KE2 lack any studies investigating its essentiality, the intermediate KE of inflammation also appears to show high essentiality. This can be concluded considering that blockage of the inflammatory response results in far less oligodendrocyte death and a near complete loss of demyelination.
One major strength of this AOP is the biological plausibility between each of the key events. The support of biological plausibility for each KER is considered moderate to high based on widely established and accepted understandings of these relationships. Further, certain relationships have a clear link based on basic physiology and general biological knowledge. For example, since myelin is part of the cellular membrane of oligodendrocytes, death of these cells will result in the subsequent demyelination since living cells are required to maintain this sheath. The foundation of the biological plausibility was further used to develop some intermediate steps of this AOP because, while limited research has been conducted on the full mechanisms of OPIDN, data on the mechanisms of related demyelinating diseases can be used to inform likely steps in the disease development from the MIE.
Most of the empirical evidence for the KERs in this AOP can be rated as moderate. Studies are available in both in vitro and in vivo models to demonstrate many of these KERs. In some cases, such as the relationship between the MIE and KE1, there is a large variety of evidence available although conflicting results have been seen on whether there is truly a change in LPC levels alongside NTE inhibition in vivo. However, the test methods employed vary drastically in the selected organophosphates, doses, and test animal species. Therefore, the lack of observed LPC changes could be attributed to either using an organophosphate with a lower propensity to cause OPIDN or because the animal models were less sensitive to disease development considering that it is known that there are substantial species differences in OPIDN progression. Many other KERs do have evidence indicating that changes in the upstream KE influence changes in the downstream KE, although often times there is only one or two studies available and there is a lack of any dose-response or temporal information in the relationship. In general, the beginning and end of the AOP have a collection of studies demonstrating how organophosphates and structurally similar chemicals can induce the MIE or final KE, Demyelination, increased, leading to delayed neuropathy. However, studies investigating how these compounds can lead to mid-point KEs are largely unavailable hindering widespread connections throughout the proposed AOP mechanism. In particular, the KER between oligodendrocyte death and demyelination lacks direct empirical support, however, the biological plausibility of the relationship is considered to be high which allows this KER to still be considered as a likely mechanism in the AOP.

Essentiality of the key events:
Table 1: Overall assessment of the evidence supporting the AOP considering the essentiality of each key event (KE).
KE | KE description | Support on the essentiality of the KE | Defining question: are downstream KEs and/or the AO prevented if an upstream KE is blocked?
MIE: Neuropathy target esterase, inhibited | A 2-step inhibition of NTE blocks the enzyme’s lysophospholipase activity. | High | Repeated evidence that only compounds that undergo the both the inhibition and aging steps of NTE inhibition leads to OPIDN (Johnson, 1974; Clothier, 1979; Wijeyesakere, 2010). In cases where this second step does not occur, the characteristic delayed neuropathy of OPIDN does not present (Clothier, 1980).
KE1: Lysolecithin, increased | LPC is endogenously found around cell membranes and can act as a chemoattractant for inflammatory cells. | Moderate | Elevated LPC is known to be cytotoxic (McMurran, 2019; Liu, 2020). Modeling of this event has been scarce in experimental systems and while there is clear evidence of cell damage, the measured changes in LPC levels are inconsistent (Hou, 2008; Hou, 2009).
KE2: Increase, Inflammation | Involves an increase in pro-inflammatory mediators and leukocyte recruitment / activation. | High | Administration of antibodies against inflammatory cytokines has been shown to block subsequent damage to nervous tissue in cell cultures (Di Penta, 2013; Ousman, 2000; Ousman, 2001).
KE3: Oligodendrocyte death, increased | Inflammatory death pathways, oxidative damage, sphingomyelinase-ceramide pathways, and genetic alterations can contribute to cell death. | High | Oligodendrocytes provide critical support to the nervous system and signal transduction pathways. Loss of this support leaves nervous tissue susceptible to damage (Birgbauer, 2004).
KE4: Demyelination, increased | Disintegration of myelin membranes which leaves axons exposure to injury and negatively impacts cell signaling. | High | Demyelination is consistently observed in neuropathic conditions (McMurran, 2019). The presence of demyelinating lesions have been shown to directly correlate to the presentation of neuropathic symptoms in animal models (Barnes, 1953; Hoffman, 1984).
AO: Delayed neuropathy, increased | Delayed neuropathy presents with both sensory and motor symptoms, and is a result of damage to numerous structures including axons and myelin. | High | Final step which is the physiologic presentation of OPIDN (Jokanović, 2011; Pannu, 2020). Long-lasting symptoms are frequently tied to damage of axons and myelin, which are characteristic to this disease (Ehrich, 2002).

Weight of evidence:
Table 2: Contains the biological plausibility and empirical support for each key event relationship (KER).
KER | Support for biological plausibility of the KER | Defining question: Is there a mechanistic (i.e. structural or functional) relationship between KEup and KEdown consistent with established biological knowledge? | Empirical support for the KER | Defining question: Does the empirical evidence support that a change in KEup leads to an appropriate change in KEdown? Does KEup occur at lower doses, earlier time points, and higher incidence than KEdown?
(MIE) NTE, inhibited leads to (KE1) LPS, increased | High | It is well established that inhibition of an enzyme will cause local accumulation of its preferred substrate, as is the case with NTE and the demonstrated endogenous substrate LPC (Park, 1990; Quistad, 2003). | Moderate | Both mouse and recombinant NTE have been shown to be able to hydrolyze LPC. Further, the level of LPC can be measured in a dose-dependent manner to determine the level of NTE inhibition that is occuring (van Tienhoven, 2002; Quistad, 2003; Vose, 2008). However, some studies have not seen this relationship following organophosphate administration, although this could be due to animal and organophosphate species differences (Hou, 2008; Hou, 2009).
(KE1) LPS, increased leads to (KE2) Increase, Inflammation | High | LPC has known chemoattractant properties in various tissues supporting the likelihood of this relationship (Liu, 2020; Hachem, 2022). | High | Numerous studies are available demonstrating that spinal cord injections of LPC into mice is followed by an increase in chemokines and inflammatory cells (Ousman, 2000; Plemel, 2018; El Waly, 2020). Further, it has been shown that concurrent administration of LPC with antibodies against chemokines reduces the increase in inflammation and blocks further downstream events (KE5: demyelination), showing the temporal relationship between the two (Ousman, 2001).
(KE2) Increase, Inflammation leads to (KE3) Oligodendrocyte death, increased | High | It is widely accepted that overstimulation of the inflammatory response can cause tissue damage as the immune system inappropriately targets self-cells when rampant inflammation occurs (Antonelli, 2017; Haanen, 1995; van der Oever, 2010; Göbel, 2010). | High | Studies in cell lines and animal models have repeatedly shown that elevated levels of cytokines and leukocytes can each act directly on oligodendrocytes to instigate cell death (Patel, 2012; T cell-mediated cytotoxicity, 2001; Buntinx, 2004; Shi, 2015; Ousman, 2001). Further, studies have shown that inhibition of the inflammatory response significantly decreases oligodendrocyte death, supporting that inflammation occurs prior to and leads to cell death (Di Penta, 2013).
(KE2) Increase, Inflammation leads to (KE4) Demyelination, increased | High | Strong evidence exists to support the plausibility of this KER as there are numerous demyelinating diseases that are recognized to be a result of the inflammatory response of the immune system, such as in multiple sclerosis and Alzheimer's patients (McMurran, 2019; Liu, 2020; Birgbauer, 2004; Patel, 2012). | Moderate | In vitro studies of nervous tissue have found that there is an association between increased inflammation and demyelinating lesions. These observations are strengthened by studies that inhibited the inflammatory response and saw subsequent reduced demyelination which indicates that KE3 leads to KE5 (Ousman, 2000; Ousman, 2001). However, despite the strengths of this main line of evidence, there is only one series of studies investigating this KER and therefore a lack of extensive evidence which lowers the overall rating of empirical support.
(KE3) Oligodendrocyte death, increased leads to (KE4) Demyelination, increased | High | Myelin sheaths are a part of the oligodendrocyte itself. Considering that these two structures are actually the same cell, and that the oligodendrocyte is the parent structure that supports the myelin, there is an inherent dependence between these two structures which has been widely observed in studies (Höftberger, 2017; Birgbauer, 2004; Felts, 2005). | Low | The relationship between these two events are observed to be highly correlated across the literature, however, there is a lack of studies attempting to sequentially study this KER. The possibility remains that the events are happening simultaneously, and that some demyelination occurs independently of oligodendrocyte death. Yet evidence is available to show oligodendrocyte death may be somewhat occuring at earlier time points than demyelination, supporting the progression of this KER (Plemel, 2018).
(KE5) Demyelination, increased leads to (AO) Delayed neuropathy, increased | High | It is widely understood that myelin is responsible for supporting the health and functionality of the CNS, and therefore demyelination can lead to a variety of neuropathic symptoms depending on the regions of the nervous sytem that suffer demyelinating lesions (Ohno, 2019). | High | Consistent evidence is available in numerous studies that demyelinating lesions are observed in animals suffering from the symptoms of delayed neuropathy during OPIDN. In addition to the number of studies observing this KER, there is a dose-response relationship between the MIE, KE5, and the AO both in severity of demyelination and the dose required for symptoms of the AO to appear (Barnes, 1953; Hoffman, 1984).

Known modulating factors:
Modulating Factor (MF) | Influence or Outcome | KER(s) involved
| |

References:
Antonelli, M., & Kushner, I. (2017). It's time to redefine inflammation. The FASEB Journal, 31(5), 1787-1791.
Barnes, J. M., & Denz, F. A. (1953). Experimental demyelination with organo-phosphorus compounds. Journal of Pathology and Bacteriology, 65(2), 597-605.
Birgbauer, E., Rao, T. S., & Webb, M. (2004). Lysolecithin induces demyelination in vitro in a cerebellar slice culture system. Journal of Neuroscience Research, 78(2), 157-166.
Buntinx, M., Moreels, M., Vandenabeele, F., Lambrichts, I., Raus, J., Steels, P., . . . Ameloot, M. (2004). Cytokine-induced cell death in human oligodendroglial cell lines: I. Synergistic effects of IFN-γ and TNF-α on apoptosis. Journal of Neuroscience Research, 76(6), 834-845.
Clothier, B., & Johnson, M. K. (1979). Rapid Aging of Neurotoxic Esterase after Inhibition by Di-isopropyl Phosphorofluoridate. Biochemical Journal, 177(2), 549-558.
Clothier, B., & Johnson, M. K. (1980). Reactivation and Aging of Neurotoxic Esterase Inhibited by a Variety of Organophosphorus Esters. Biochemical Journal, 185(3), 739-747.
Di Penta, A., Moreno, B., Reix, S., Fernandez-Diez, B., Villanueva, M., Errea, O., . . . Villoslada, P. (2013). Oxidative Stress and Proinflammatory Cytokines Contribute to Demyelination and Axonal Damage in a Cerebellar Culture Model of Neuroinflammation. PLOS One, 8(2), e54722.
Eaton, D. L., Daroff, R. B., Autrup, H., Bridges, J., Buffler, P., & Costa, L. G. (2008). Review of the Toxicology of Chlorpyrifos With an Emphasis on Human Exposure and Neurodevelopment. Critical Reviews in Toxicology, 38(sup2), 1-125.
Ehrich, M., & Jortner, B. S. (2002). Organophosphate-Induced Delayed Neuropathy. In E. J. Massaro, Handbook of Neurotoxicology (pp. 17–27). Totowa, NJ: Humana Press.
Faria, M., Fuertes, I., Prats, E., Abad, J. L., Padrós, F., Gomez-Canela, C., . . . Raldúa, D. (2018). Analysis of the neurotoxic effects of neuropathic organophosphorus compounds in adult zebrafish. Scientific Reports, 8, 4844.
Farooqui, A. A., Horrocks, L. A., & Farooqui, T. (2000). Glycerophospholipids in brain: their metabolism, incorporation into membranes, functions, and involvement in neurological disorders. Chemistry and Physics of Lipids, 106(1), 1-29.
Göbel, K., Melzer, N., Herrmann, A. M., Schuhmann, M. K., Bittner, S., Ip, C. W., . . . Wiendl, H. (2010). Collateral Neuronal Apoptosis in CNS Gray Matter. Glia, 58(4), 469-480.
Haanen, C., & Vermes, I. (1995). Apoptosis and inflammation. Mediators of Inflammation, 4, 5-15.
He, W., Ding, J., Gao, N., Zhu, L., Zhu, L., & Feng, J. (2024). Elucidating the toxicity mechanisms of organophosphate esters by adverse outcome pathway network. Archives of Toxicology, 98, 233–250.
Hoffman, D. J., Sileo, L., & Murray, H. C. (1984). Subchronic organophosphorus ester-induced delayed neurotoxicity in mallards. Toxicology and Applied Pharmacology, 75(1), 128-136.
Hou, W.-Y., Long, D.-X., & Wu, Y.-J. (2009). The Homeostasis of Phosphatidylcholine and Lysophosphatidylcholine in Nervous Tissues of Mice was not Disrupted after Administration of Tri-o-cresyl Phosphate. Toxicological Sciences, 109(2), 276–285.
Hou, W.-Y., Long, D.-X., Wang, H.-P., Wang, Q., & Wu, Y.-J. (2008). The homeostasis of phosphatidylcholine and lysophosphatidylcholine was not disrupted during tri-o-cresyl phosphate-induced delayed neurotoxicity in hens. Toxicology, 252(1-3), 56-63.
Inoue, K., & Kitagawa, T. (1974). Effect of exogenous lysolecithin of liposomal membranes its relation to membrane fluidity. Biochimica et Biophysica Acta, 363(3), 361-372.
Johnson, M. K. (1974). The primary biochemical lesion leading to the delayed neurotoxic effects of some organophosphorus esters. Journal of Neurochemistry, 23(4), 785–789.
Jokanović, M., Kosanović, M., Brkić, D., & Vukomanović, P. (2011). Organophosphate induced delayed polyneuropathy in man: an overview. Clinical Neurology and Neurosurgery, 113(1), 7-10.
Liu, P., Zhu, W., Chen, C., Yan, B., Zhu, L., Chen, X., & Peng, C. (2020). The mechanisms of lysophosphatidylcholine in the development of diseases. Life Sciences, 247, 117443.
Lowe, F. J., Luettich, K., Talikka, M., Hoang, V., Haswell, L. E., Hoeng, J., & Gaca, M. D. (2017). Development of an Adverse Outcome Pathway for the Onset. Applied In Vitro Toxicology, 3(1), 131-148.
McMurran, C. E., Zhao, C., & Franklin, R. J. (2019). Toxin-Based Models to Investigate Demyelination and Remyelination. In D. A. Lyons, & L. Kegel, Oligodendrocytes: Methods and Protocols (pp. 377–396). Springer.
Merwin, S. J., Obis, T., Nunez, Y., & Re, D. B. (2017). Organophosphate neurotoxicity to the voluntary motor system on the trail of environment-caused amyotrophic lateral sclerosis: the known, the misknown, and the unknown. Archives of Toxicology, 91, 2939–2952.
Ohno, N., & Ikenaka, K. (2019). Axonal and neuronal degeneration in myelin diseases. Neuroscience Research, 139, 48-57.
Ousman, S. S., & David, S. (2001). MIP-1α, MCP-1, GM-CSF, and TNF-α Control the Immune Cell Response That Mediates Rapid Phagocytosis of Myelin from the Adult Mouse Spinal Cord. The Journal of Neuroscience, 21(13), 4649–4656.
Pannu, A. K., Bhalla, A., Vishnu, R. I., Dhibar, D. P., Sharma, N., & Vijayvergiya, R. (2020). Organophosphate induced delayed neuropathy after an acute cholinergic crisis in self-poisoning. Clinical Toxicology, 59(6), 488-492.
Park, B. K., & Kitteringham, N. R. (1990). Assessment of enzyme induction and enzyme inhibition in humans: toxicological implications. Xenobiotica, 20(11), 1171-1185.
Parsi, K. (2015). Interaction of detergent sclerosants with cell membranes. Phlebology, 30(5), 306-315.
Patel, J., & Balabanov, R. (2012). Molecular Mechanisms of Oligodendrocyte Injury in Multiple Sclerosis and Experimental Autoimmune Encephalomyelitis. International Journal of Molecular Sciences, 13(8), 10647-10659.
Plemel, J. R., Michaels, N. J., Weishaupt, N., Caprariello, A. V., Keough, M. B., Rogers, J. A., . . . Yong, V. W. (2018). Mechanisms of lysophosphatidylcholine-induced demyelination: A primary lipid disrupting myelinopathy. Glia, 66(2), 327-347.
Quistad, G. B., Barlow, C., Winrow, C. J., Sparks, S. E., & Casida, J. E. (2003). Evidence that mouse brain neuropathy target esterase is a lysophospholipase. Proceedings of the National Academy of Sciences, 100(13), 7983-7987.
Richardson, R. J., Fink, J. K., Glynn, P., Hufnagel, R. B., Makhaeva, G. F., & Wijeyesakere, S. J. (2020). Neuropathy target esterase (NTE/PNPLA6) and organophosphorus compound-induced delayed neurotoxicity (OPIDN). In M. Aschner, & L. G. Costa, Advances in Neurotoxicology (Vol. 4, pp. 1-78). Academic Press.
Shi, H., Hu, X., Leak, R. K., Shi, Y., An, C., Suenaga, J., . . . Gao, Y. (2015). Demyelination as a Rational Therapeutic Target for Ischemic or Traumatic Brain Injury. Experimental Neurology, 272, 17–25.
van den Oever, I. A., Raterman, H. G., Nurmohamed, M. T., & Simsek, S. (2010). Endothelial Dysfunction, Inflammation, and Apoptosis in Diabetes Mellitus. Mediators of Inflammation, 2010.
van Tienhoven, M., Atkins, J., Li, Y., & Glynn, P. (2002). Human Neuropathy Target Esterase Catalyzes Hydrolysis of Membrane Lipids. Journal of Biological Chemistry, 277(23), 20942-20948.
Vose, S. C., Fujioka, K., Gulevich, A. G., Lin, A. Y., Holland, N. T., & Casida, J. E. (2008). Cellular function of neuropathy target esterase in lysophosphatidylcholine action. Toxicology and Applied Pharmacology, 232(3), 376-383.
Wang, X., Li, F., Teng, Y., Ji, C., & Wu, H. (2022). Potential adverse outcome pathways with hazard identification of organophosphate esters. Science of The Total Environment, 851, 158093.
Weltzien, H. U. (1979). Cytolytic and membrane-perturbing properties of lysophosphatidylcholine. Biochimica et Biophysica Acta, 559(2-9), 259–287.
Wijeyesakere, S. J., & Richardson, R. J. (2010). Neuropathy Target Esterase. In R. Krieger, Hayes' Handbook of Pesticide Toxicology (pp. 1435-1455). Academic Press.
Yan, Z., Jin, X., Liu, D., Hong, Y., Liao, W., Feng, C., & Bai, Y. (2021). The potential connections of adverse outcome pathways with the hazard identifications of typical organophosphate esters based on toxicity mechanisms. Chemosphere, 266, 128989.
Zhou, L., Shi, M., Guo, Z., Brisbon, W., Hoover, R., & Yang, H. (2006). Different Cytotoxic Injuries Induced by Lysophosphatidylcholine and 7-Ketocholesterol in Mouse Endothelial Cells. Endothelium, 13(3), 213–226.